A KEGG ortholog group

Name of this ortholog: citrate/oxoglutarate carrier protein
KEGG ortholog K29102
Symbol: YHM2
